Pyridoxal
Salmo salar, Comparative Toxicogenomics Database, MeSH D011730

Effects on cell and tissue processes:
- [Dichlorodiphenyl Dichloroethylene affects vitamin B6 metabolic process] which results in increased abundance of Pyridoxal, in Hepatocytes, Cells, Cultured (PMID 29148584)
